MNXR163204: reaction in the MetaNetX namespace

Reaction: NADH + CO2 + Udp-ribose = UDP-alpha-D-glucuronate + 2 H(+) + NAD(+) + H2O
Mass and charge balanced.
Compounds:
- NADH (MNXM10; chebi:57945), C21H27N7O14P2, charge -2, SMILES NC(=O)C1=CN([C@@H]2O[C@H](COP(=O)([O-])OP(=O)([O-])OC[C@H]3O[C@@H](N4C=NC5=C4N=CN=C5N)[C@H](O)[C@@H]3O)[C@@H](O)[C@H]2O)C=CC1
- CO2 (MNXM13; chebi:16526), CO2, charge 0, SMILES O=C=O
- Udp-ribose (MNXM744971; biggM:udprib), C14H22N2O17P2, charge 0, SMILES O=C1C=CNC(=O)N1C1OC(COP(=O)(O)OP(=O)(O)OOC2OCC(O)C(O)C2O)C(O)C1O
- UDP-alpha-D-glucuronate (MNXM1104890; chebi:58052), C15H19N2O18P2, charge -3, SMILES O=C1C=CN([C@@H]2O[C@H](COP(=O)([O-])OP(=O)([O-])O[C@H]3O[C@H](C(=O)[O-])[C@@H](O)[C@H](O)[C@H]3O)[C@@H](O)[C@H]2O)C(=O)N1
- H(+) (MNXM1; mnx:PROTON), H, charge 1, SMILES [H+]
- NAD(+) (MNXM8; chebi:57540), C21H26N7O14P2, charge -1, SMILES NC(=O)C1=CC=C[N+]([C@@H]2O[C@H](COP(=O)([O-])OP(=O)([O-])OC[C@H]3O[C@@H](N4C=NC5=C4N=CN=C5N)[C@H](O)[C@@H]3O)[C@@H](O)[C@H]2O)=C1
- H2O (WATER; mnx:WATER), H2O, charge 0, SMILES [H]O[H]

The same reaction in each source database:
- BiGG UDPRIBc: CO2 CO2 + Nicotinamide adenine dinucleotide - reduced + Udp-ribose = H2O H2O + Nicotinamide adenine dinucleotide + UDP-D-glucuronate
- VMH UDPRIBc: Water + Nicotinamide adenine dinucleotide + UDP-D-glucuronate => Nicotinamide adenine dinucleotide - reduced + Carbon dioxide + udp-ribose
